Reactions of EC class 1.4.4 outside named pathways (BKMS-react)

-  (EC 1.4.4): methylamine + acetyl phosphate + H2O + oxidized electron carrier = sarcosine + phosphate + H+ + reduced two electron carrier
   note: natural substrates, generic
   ids: MetaCyc RXN-7262